Organism: Staphylococcus epidermidis (strain ATCC 35984 / DSM 28319 / BCRC 17069 / CCUG 31568 / BM 3577 / RP62A)

Sub-pathway: CoA from (R)-pantothenate
Step 1 of 5: Type II pantothenate kinase, gene coaW (SERP1737), UniProt Q5HM92, EC 2.7.1.33
  (R)-pantothenate + ATP = (R)-4'-phosphopantothenate + ADP + H(+) [RHEA:16373]
  Location: Cytoplasm
  Evidence for the pathway: by sequence model
Step 4 of 5: Phosphopantetheine adenylyltransferase, gene coaD (SERP0715), UniProt Q5HQ42, EC 2.7.7.3
  (R)-4'-phosphopantetheine + ATP + H(+) = 3'-dephospho-CoA + diphosphate [RHEA:19801]
  Cofactors: Mg(2+)
  Location: Cytoplasm
  Evidence for the pathway: by sequence model
Step 5 of 5: Dephospho-CoA kinase, gene coaE (SERP1252), UniProt Q5HNL6, EC 2.7.1.24
  3'-dephospho-CoA + ATP = ADP + CoA + H(+) [RHEA:18245]
  Location: Cytoplasm
  Function: Catalyzes the phosphorylation of the 3'-hydroxyl group of dephosphocoenzyme A to form coenzyme A.
  Evidence for the pathway: by sequence model

Pathway: coenzyme A biosynthesis (cofactor biosynthesis) in Staphylococcus epidermidis (strain ATCC 35984 / DSM 28319 / BCRC 17069 / CCUG 31568 / BM 3577 / RP62A).
